microRNA: hsa-miR-3945
Species: Homo sapiens
Database: miRTarBase
Content: experimentally tested microRNA to target interactions; genes are those of the organism named

Weak evidence from HITS-CLIP, PMID 19536157 (9):
SACM1L, TMCO1, TGFBRAP1, CRTC1, DDX47, ANKS1A, IGDCC3, GRM1, SLC30A10

Weak evidence from HITS-CLIP, PMID 23313552 (2):
TMEM192 PARD6B

Weak evidence from HITS-CLIP, PMID 23824327 (9):
BZW1, LLGL1, MED17, PCCB, POLA2, SFT2D2, SORD, SUGT1, ZNF726

Weak evidence from HITS-CLIP, PMID 28735896 (1):
- KREMEN1 (kringle containing transmembrane protein 1)

Weak evidence from PAR-CLIP, PMID 20371350 (2):
AP3S2, ARPIN-AP3S2

Weak evidence from PAR-CLIP, PMID 21572407 (1):
DNAJA2

Weak evidence from PAR-CLIP, PMID 22012620 (1):
ZNF563

Weak evidence from PAR-CLIP, PMID 23446348 (4):
CALCOCO2, PDZD8, TMEM41B, ZNF223

Weak evidence from PAR-CLIP, PMID 23592263 (3):
- AP1G1 (adaptor related protein complex 1 subunit gamma 1)
- KIF5B (kinesin family member 5B)
- MSANTD3 (Myb/SANT DNA binding domain containing 3)

Weak evidence from PAR-CLIP, PMID 23708386 (1):
IFFO2

Weak evidence from PAR-CLIP, PMID 24398324 (1):
- POLD3 (DNA polymerase delta 3, accessory subunit)

Weak evidence from PAR-CLIP, PMID 26701625 (5):
- PKM (pyruvate kinase M1/2)
- AIP (AHR interacting HSP90 co-chaperone)
- CLPTM1 (CLPTM1 regulator of GABA type A receptor forward trafficking)
- HNRNPU (heterogeneous nuclear ribonucleoprotein U)
- RPL41 (ribosomal protein L41)

Weak evidence from PAR-CLIP, PMID 27292025 (2):
LIPA, RPL14
